Schematic representation of the points of interrelationships in the major metabolic pathway of sulfur-rich peptide—glutathione (GSH) and nitrogenous and proteogenic amino acid—proline (Pro)
Glutathione and proline can coordinately make plants withstand the joint attack of metal(loid) and salinity stresses. Naser A. Anjum, et al. Front Plant Sci. 2014;5:662. PMC4240066, F1
